MNXR116743: RXN-11156.c

Reaction: menaquinol-7 (MNXM12233) + Acceptor (MNXM8975) = menaquinone-7 (MNXM12236) + a reduced two electron carrier (MNXM36)
Not balanced or not checked.
Compounds:
- menaquinol-7 (MNXM12233; chebi:64834), C46H66O2, charge 0, SMILES CC(C)=CCC/C(C)=C/CC/C(C)=C/CC/C(C)=C/CC/C(C)=C/CC/C(C)=C/CC/C(C)=C/CC1=C(C)C(O)=C2C=CC=CC2=C1O
- Acceptor (MNXM8975; keggC:C00028)
- menaquinone-7 (MNXM12236; chebi:44245), C46H64O2, charge 0, SMILES CC(C)=CCC/C(C)=C/CC/C(C)=C/CC/C(C)=C/CC/C(C)=C/CC/C(C)=C/CC/C(C)=C/CC1=C(C)C(=O)C2=CC=CC=C2C1=O
- a reduced two electron carrier (MNXM36; metacycM:Donor-H2), H4*, charge 0, SMILES [H][*]([H])([H])[H]

The same reaction in each source database:
- MetaCyc RXN-11156: menaquinol-7 + an oxidized electron carrier = menaquinone-7 + a reduced two electron carrier
- ModelSEED rxn21442 (RXN-11156.c): Acceptor + MKH2-7 = Menaquinone 7 + Donor-H2
